MNXR131010: aldehyde ferredoxin oxidoreductase

Reaction: (2E)-but-2-enal + 2 an oxidized ferredoxin [iron-sulfur] cluster + H2O = 2 a reduced ferredoxin [iron-sulfur] cluster + pyruvate
Not balanced or not checked.
EC numbers: 1.2.7.5 (aldehyde ferredoxin oxidoreductase)

The same reaction in each source database:
- SABIO-RK 12018: H2O + 2 Oxidized ferredoxin + Crotonaldehyde = Pyruvate + 2 H+ + 2 Reduced ferredoxin
